Organism: Lactococcus lactis subsp. lactis Il1403
Source: CollecTF

Repressed targets (9):
- L174788: site GATTACATATGTAAAC at NC_002662.1:1991994-1992009, Consensus search, EMSA, MALDI-TOF Mass Spectrometry, qRT-PCR [RNA], Visual sequence inspection, PMID 17993525; site GTTTACAAGTGTAAAT at NC_002662.1:1992021-1992036, Consensus search, EMSA, MALDI-TOF Mass Spectrometry, qRT-PCR [RNA], Visual sequence inspection, PMID 17993525
- L78730: site ATCTACAGATGTAAAC at NC_002662.1:1280110-1280125, Consensus search, EMSA, MALDI-TOF Mass Spectrometry, qRT-PCR [RNA], Visual sequence inspection, PMID 17993525
Operon L81206 to L200005
  - L81206: site GTTTACAATTGTAAAC at NC_002662.1:79266-79281, Consensus search, EMSA, MALDI-TOF Mass Spectrometry, qRT-PCR [RNA], Visual sequence inspection, PMID 17993525
  - L80191
  - L79507
  - L200005
- L70979: site GTTTACAATTGTAAAC at NC_002662.1:873353-873368, Consensus search, EMSA, qRT-PCR [RNA], PMID 17993525
- L45109: site GTTTACACGTGTAAAC at NC_002662.1:845055-845070, Consensus search, EMSA, qRT-PCR [RNA], PMID 17993525
- L186107: site GTTTACATGTGTAAAT at NC_002662.1:386028-386043, Consensus search, EMSA, qRT-PCR [RNA], PMID 17993525

Regulon: CopR regulon
Regulator gene: Q9CHA6
